# Clazakizumab (USAN/INN)
KEGG drug D10312

## Properties
* Formula: C6426H9972N1724O2032S42
* Exact mass: 145147.8243
* Mol weight: 145236.9975
* Type: Peptide
* Sequence: (Heavy chain) EVQLVESGGG LVQPGGSLRL SCAASGFSLS NYYVTWVRQA PGKGLEWVGI IYGSDETAYA TSAIGRFTIS RDNSKNTLYL QMNSLRAEDT AVYYCARDDS SDWDAKFNLW GQGTLVTVSS ASTKGPSVFP LAPSSKSTSG GTAALGCLVK DYFPEPVTVS WNSGALTSGV HTFPAVLQSS GLYSLSSVVT VPSSSLGTQT YICNVNHKPS NTKVDKRVEP KSCDKTHTCP PCPAPELLGG PSVFLFPPKP KDTLMISRTP EVTCVVVDVS HEDPEVKFNW YVDGVEVHNA KTKPREEQYA STYRVVSVLT VLHQDWLNGK EYKCKVSNKA LPAPIEKTIS KAKGQPREPQ VYTLPPSREE MTKNQVSLTC LVKGFYPSDI AVEWESNGQP ENNYKTTPPV LDSDGSFFLY SKLTVDKSRW QQGNVFSCSV MHEALHNHYT QKSLSLSPGK (Light chain) AIQMTQSPSS LSASVGDRVT ITCQASQSIN NELSWYQQKP GKAPKLLIYR ASTLASGVPS RFSGSGSGTD FTLTISSLQP DDFATYYCQQ GYSLRNIDNA FGGGTKVEIK RTVAAPSVFI FPPSDEQLKS GTASVVCLLN NFYPREAKVQ WKVDNALQSG NSQESVTEQD SKDSTYSLSS TLTLSKADYE KHKVYACEVT HQGLSSPVTK SFNRGEC (dimer) (disulfide bridges: H22-H95, H147-H203, H223-L217, H229-H'229, H232-H'232, H264-H324, H370-H428, H'22-H'95, H'147-H'203, H'223-L'217, H'264-H'324, H'370-H'428, L23-L88, L137-L197, L'23-L'88, L'137-L'197)

## Efficacy
* Anti-inflammatory, Antirheumatic

## Comment
* Monoclonal antibody
* Autoimmune diseases, rheumatoid arthiritis

## Cross-references
* CAS: 1236278-28-6
* PubChem: 163312342
